A tailoring enzyme of natural product biosynthesis.

Organism: Aetokthonos hydrillicola Thurmond2011
Cluster: aetokthonotoxin (MIBiG BGC0002643)
Cofactors: FAD
Catalyzes the dibromination of 5-bromoindole on the 3rd then on the 2nd position (doesn't act on tryptophan)

Reaction 1: halogenation. Bromination of 5-bromoindole, leading to 3,5-tribromoindole
  Brc1ccc2[nH]ccc2c1 => Brc1ccc2[nH]cc(Br)c2c1
  reaction SMARTS: [#6:1](-[Br:10])1:[#6:9]:[#6:8]2:[#6:4](:[#7:5]:[#6:6]:[#6:7]:2):[#6:3]:[#6:2]:1>>[#6:1](-[Br:10])1:[#6:9]:[#6:8]2:[#6:4](:[#7:5]:[#6:6]:[#6:7](-[Br]):2):[#6:3]:[#6:2]:1
  evidence: In vitro assay; doi:10.1021/jacs.1c12778
Reaction 2: halogenation. Bromination of 3,5-bromoindole, leading to 2,3,5-tribromoindole
  Brc1ccc2[nH]cc(Br)c2c1 => Brc1ccc2[nH]c(Br)c(Br)c2c1
  reaction SMARTS: [#6:1](-[Br:10])1:[#6:9]:[#6:8]2:[#6:4](:[#7:5]:[#6:6]:[#6:7](-[Br:11]):2):[#6:3]:[#6:2]:1>>[#6:1](-[Br:10])1:[#6:9]:[#6:8]2:[#6:4](:[#7:5]:[#6:6](-[Br:12]):[#6:7](-[Br:11]):2):[#6:3]:[#6:2]:1
  evidence: In vitro assay; doi:10.1021/jacs.1c12778

References: doi:10.1021/jacs.1c12778

The enzyme is AetA, Flavin-dependent halogenase (MITE MITE0000127; uniprot A0A861B8S3, genpept QNL15171.1).